Ortholog: tyrosine-sulfated glycopeptide
KEGG ortholog K27591
Symbol: PSY

Genes in model organisms
Arabidopsis thaliana (thale cress): AT1G07175, AT1G74458, AT2G29995, AT3G47295, AT3G47510, AT3G49300, AT3G49305, AT5G53486, PSY1
Oryza sativa japonica (Japanese rice): 4326202, 4327481, 4339146, 4343998, 4347042, 9268161, 9271498, 9271754
